Regulon: Sauraur_010100004472 regulon
Species: Staphylococcus aureus subsp. aureus USA300_TCH1516
Database: Abasy Atlas

Targets (1):
USA300HOU_nc0020
